Pathway figure: New biology of diabetes
Paper: The new biology of diabetes. Utpal B. Pajvani, et al. Diabetologia. ;58(11):2459-2468. PMC4591190, F6a

Caption: A model of metabolic inflexibility in beta cells. (a) The healthy beta cell secretes insulin in a bi- (or tri-) phasic fashion. The first phase is dependent on glucokinase-dependent glucose phosphorylation; the second phase is dependent on various mitochondrial signals, as indicated, which in turn arise from either glucose-, lipid- or amino acid-derived acyl-CoA. We have proposed that FOXO preserve the balance of mitochondrial function by supporting the MODY gene networks and suppressing the PPARα-dependent lipid oxidising pathway. (b) When FOXO become functionally exhausted, this balance breaks down, and mitochondria are flooded with an oversupply of lipid-derived acyl-CoA, which promotes peroxide formation and other biochemical abnormalities that impair insulin secretion, eventually leading to dedifferentiation. CaV, voltage-dependent Ca2+ channel; CPT1, carnitine palmitoyltransferase 1; GDH, glutamate dehydrogenase; HNF, hepatocyte nuclear factor; KATP, ATP-sensitive potassium channel; Lc-FA, long-chain fatty acids; PC, pyruvate carboxylase; PDX1, pancreatic and duodenal homeobox 1
